FUS3
Saccharomyces cerevisiae S288C, Gene Ontology annotations (SGD)

Regulator gene: S000000112, mitogen-activated serine/threonine-protein kinase FUS3

Targets (4):
- TEC1 (S000000287), Tec1p: target of MAP kinase activity, direct assay, during or as part of response to pheromone triggering conjugation with cellular fusion, PMID 15620357
- FUS3 (S000000112), mitogen-activated serine/threonine-protein kinase FUS3: target of MAP kinase activity, direct assay, PMID 8384702
- STE7 (S000002318), mitogen-activated protein kinase kinase STE7: target of MAP kinase activity, direct assay, PMID 8384702
- FAR1 (S000003693), cyclin-dependent protein serine/threonine kinase inhibiting protein FAR1: target of MAP kinase activity, direct assay, PMID 8384702
